Regulator: SCRT1 (scratch family transcriptional repressor 1)
Species: Homo sapiens
Database: CollecTRI2
Regulator class: DNA-binding transcription factor
Content: signed links from curated resources and from text mining of abstracts (ExTRI2); counts in brackets are statements of an increase or a decrease

Activated targets (2):
- GATA3 (GATA binding protein 3): ExTRI2; PMID 15133258
- TCL6 (T cell leukemia/lymphoma 6): ExTRI2; PMID 37141697

Repressed targets (3):
- IL4 (interleukin 4): ExTRI2; PMID 15133258
- MAF (MAF bZIP transcription factor): ExTRI2; PMID 15133258
- SNAI1 (snail family transcriptional repressor 1): ExTRI2; PMID 11274425

Targets with no sign in the literature, given a positive sign by the database's default rules (1):
- SLC6A2 (solute carrier family 6 member 2): TFactS
